Protein: NR1D1 (nuclear receptor subfamily 1 group D member 1)
Species: Homo sapiens
Database: PhosphoSitePlus regulatory sites
Protein type: Nuclear receptor; Transcription factor
UniProt: P20393

Modified sites with a known effect (2):
- S55 phosphorylation: CPTYFPPsPTGSLTQ | function: protein stabilization | PMID 16484495
- S59 phosphorylation: FPPSPTGsLTQDPAR | function: protein stabilization | PMID 16484495
